MNXR131087: alcohol dehydrogenase (NADP(+))

Reaction: aflatoxin B1 triol (MNXM10359) + NADP(+) (MNXM5) = Aflatoxin B1 dihydrodiol (MNXM166906) + NADPH (MNXM738702)
Not balanced or not checked.
EC numbers: 1.1.1.2 (alcohol dehydrogenase (NADP(+))); 1.1.1.n11 (succinic semialdehyde reductase)

The same reaction in each source database:
- SABIO-RK 12112: H+ + NADPH + Aflatoxin B1 dihydrodiol = NADP+ + Aflatoxin B1 dialcohol
